Curated chemical-gene interactions, Comparative Toxicogenomics Database (part 54 of 110)
Organism: Homo sapiens

- [NOG protein co-treated with p-Chloromercuribenzoic Acid co-treated with the compound co-treated with 4-(5-benzo(1,3)dioxol-5-yl-4-pyridin-2-yl-1H-imidazol-2-yl)benzamide] results in decreased expression of MACROH2A1 mRNA (PMID 27188386)
- [NOG protein co-treated with trichostatin A co-treated with the compound co-treated with 4-(5-benzo(1,3)dioxol-5-yl-4-pyridin-2-yl-1H-imidazol-2-yl)benzamide] results in decreased expression of MACROH2A1 mRNA (PMID 27188386)
- [NOG protein co-treated with Valproic Acid co-treated with the compound co-treated with 4-(5-benzo(1,3)dioxol-5-yl-4-pyridin-2-yl-1H-imidazol-2-yl)benzamide] results in decreased expression of MACROH2A1 mRNA (PMID 27188386)
- [NOG protein co-treated with entinostat co-treated with the compound co-treated with 4-(5-benzo(1,3)dioxol-5-yl-4-pyridin-2-yl-1H-imidazol-2-yl)benzamide] results in decreased expression of MACROH2A2 mRNA (PMID 27188386)
- [NOG protein co-treated with entinostat co-treated with the compound co-treated with 4-(5-benzo(1,3)dioxol-5-yl-4-pyridin-2-yl-1H-imidazol-2-yl)benzamide] affects the expression of MADCAM1 mRNA (PMID 27188386)
- [NOG protein co-treated with Valproic Acid co-treated with the compound co-treated with 4-(5-benzo(1,3)dioxol-5-yl-4-pyridin-2-yl-1H-imidazol-2-yl)benzamide] results in decreased expression of MAEL mRNA (PMID 27188386)
- [NOG protein co-treated with Valproic Acid co-treated with the compound co-treated with 4-(5-benzo(1,3)dioxol-5-yl-4-pyridin-2-yl-1H-imidazol-2-yl)benzamide] results in increased expression of MAF mRNA (PMID 27188386)
- [NOG protein co-treated with mercuric bromide co-treated with the compound co-treated with 4-(5-benzo(1,3)dioxol-5-yl-4-pyridin-2-yl-1H-imidazol-2-yl)benzamide] results in increased expression of MAFB mRNA (PMID 27188386)
- [NOG protein co-treated with Phenylmercuric Acetate co-treated with the compound co-treated with 4-(5-benzo(1,3)dioxol-5-yl-4-pyridin-2-yl-1H-imidazol-2-yl)benzamide] results in increased expression of MAFB mRNA (PMID 27188386)
- [NOG protein co-treated with trichostatin A co-treated with the compound co-treated with 4-(5-benzo(1,3)dioxol-5-yl-4-pyridin-2-yl-1H-imidazol-2-yl)benzamide] results in increased expression of MAFB mRNA (PMID 27188386)
- [NOG protein co-treated with mercuric bromide co-treated with the compound co-treated with 4-(5-benzo(1,3)dioxol-5-yl-4-pyridin-2-yl-1H-imidazol-2-yl)benzamide] results in increased expression of MAFF mRNA (PMID 27188386)
- [NOG protein co-treated with methylmercuric chloride co-treated with the compound co-treated with 4-(5-benzo(1,3)dioxol-5-yl-4-pyridin-2-yl-1H-imidazol-2-yl)benzamide] results in increased expression of MAFF mRNA (PMID 27188386)
- [NOG protein co-treated with p-Chloromercuribenzoic Acid co-treated with the compound co-treated with 4-(5-benzo(1,3)dioxol-5-yl-4-pyridin-2-yl-1H-imidazol-2-yl)benzamide] results in increased expression of MAFF mRNA (PMID 27188386)
- [NOG protein co-treated with Phenylmercuric Acetate co-treated with the compound co-treated with 4-(5-benzo(1,3)dioxol-5-yl-4-pyridin-2-yl-1H-imidazol-2-yl)benzamide] results in increased expression of MAFF mRNA (PMID 27188386)
- [NOG protein co-treated with trichostatin A co-treated with the compound co-treated with 4-(5-benzo(1,3)dioxol-5-yl-4-pyridin-2-yl-1H-imidazol-2-yl)benzamide] results in increased expression of MAFF mRNA (PMID 27188386)
- [NOG protein co-treated with mercuric bromide co-treated with the compound co-treated with 4-(5-benzo(1,3)dioxol-5-yl-4-pyridin-2-yl-1H-imidazol-2-yl)benzamide] results in increased expression of MAFG mRNA (PMID 27188386)
- [NOG protein co-treated with p-Chloromercuribenzoic Acid co-treated with the compound co-treated with 4-(5-benzo(1,3)dioxol-5-yl-4-pyridin-2-yl-1H-imidazol-2-yl)benzamide] results in increased expression of MAFG mRNA (PMID 27188386)
- [NOG protein co-treated with Phenylmercuric Acetate co-treated with the compound co-treated with 4-(5-benzo(1,3)dioxol-5-yl-4-pyridin-2-yl-1H-imidazol-2-yl)benzamide] results in increased expression of MAFG mRNA (PMID 27188386)
- [NOG protein co-treated with Phenylmercuric Acetate co-treated with the compound co-treated with 4-(5-benzo(1,3)dioxol-5-yl-4-pyridin-2-yl-1H-imidazol-2-yl)benzamide] results in increased expression of MAFK mRNA (PMID 27188386)
- [NOG protein co-treated with trichostatin A co-treated with the compound co-treated with 4-(5-benzo(1,3)dioxol-5-yl-4-pyridin-2-yl-1H-imidazol-2-yl)benzamide] results in decreased expression of MAGEL2 mRNA (PMID 27188386)
- [NOG protein co-treated with belinostat co-treated with the compound co-treated with 4-(5-benzo(1,3)dioxol-5-yl-4-pyridin-2-yl-1H-imidazol-2-yl)benzamide] results in increased expression of MAGI2 mRNA (PMID 27188386)
- [NOG protein co-treated with Panobinostat co-treated with the compound co-treated with 4-(5-benzo(1,3)dioxol-5-yl-4-pyridin-2-yl-1H-imidazol-2-yl)benzamide] results in increased expression of MAGI2 mRNA (PMID 27188386)
- [NOG protein co-treated with Phenylmercuric Acetate co-treated with the compound co-treated with 4-(5-benzo(1,3)dioxol-5-yl-4-pyridin-2-yl-1H-imidazol-2-yl)benzamide] results in increased expression of MAGI2 mRNA (PMID 27188386)
- [NOG protein co-treated with Valproic Acid co-treated with the compound co-treated with 4-(5-benzo(1,3)dioxol-5-yl-4-pyridin-2-yl-1H-imidazol-2-yl)benzamide] results in increased expression of MAGI2 mRNA (PMID 27188386)
- [NOG protein co-treated with Phenylmercuric Acetate co-treated with the compound co-treated with 4-(5-benzo(1,3)dioxol-5-yl-4-pyridin-2-yl-1H-imidazol-2-yl)benzamide] results in increased expression of MAGI2-AS3 mRNA (PMID 27188386)
- [NOG protein co-treated with Valproic Acid co-treated with the compound co-treated with 4-(5-benzo(1,3)dioxol-5-yl-4-pyridin-2-yl-1H-imidazol-2-yl)benzamide] results in increased expression of MAGI2-AS3 mRNA (PMID 27188386)
- [NOG protein co-treated with entinostat co-treated with the compound co-treated with 4-(5-benzo(1,3)dioxol-5-yl-4-pyridin-2-yl-1H-imidazol-2-yl)benzamide] results in decreased expression of MAGI3 mRNA (PMID 27188386)
- [NOG protein co-treated with Phenylmercuric Acetate co-treated with the compound co-treated with 4-(5-benzo(1,3)dioxol-5-yl-4-pyridin-2-yl-1H-imidazol-2-yl)benzamide] results in decreased expression of MAGI3 mRNA (PMID 27188386)
- [NOG protein co-treated with Phenylmercuric Acetate co-treated with the compound co-treated with 4-(5-benzo(1,3)dioxol-5-yl-4-pyridin-2-yl-1H-imidazol-2-yl)benzamide] results in decreased expression of MAGOHB mRNA (PMID 27188386)
- [NOG protein co-treated with entinostat co-treated with the compound co-treated with 4-(5-benzo(1,3)dioxol-5-yl-4-pyridin-2-yl-1H-imidazol-2-yl)benzamide] results in decreased expression of MAK mRNA (PMID 27188386)
- [NOG protein co-treated with Panobinostat co-treated with the compound co-treated with 4-(5-benzo(1,3)dioxol-5-yl-4-pyridin-2-yl-1H-imidazol-2-yl)benzamide] results in decreased expression of MAK mRNA (PMID 27188386)
- [NOG protein co-treated with Phenylmercuric Acetate co-treated with the compound co-treated with 4-(5-benzo(1,3)dioxol-5-yl-4-pyridin-2-yl-1H-imidazol-2-yl)benzamide] results in decreased expression of MAK mRNA (PMID 27188386)
- [NOG protein co-treated with trichostatin A co-treated with the compound co-treated with 4-(5-benzo(1,3)dioxol-5-yl-4-pyridin-2-yl-1H-imidazol-2-yl)benzamide] results in decreased expression of MAK mRNA (PMID 27188386)
- [NOG protein co-treated with Valproic Acid co-treated with the compound co-treated with 4-(5-benzo(1,3)dioxol-5-yl-4-pyridin-2-yl-1H-imidazol-2-yl)benzamide] results in decreased expression of MAK mRNA (PMID 27188386)
- [NOG protein co-treated with entinostat co-treated with the compound co-treated with 4-(5-benzo(1,3)dioxol-5-yl-4-pyridin-2-yl-1H-imidazol-2-yl)benzamide] results in increased expression of MAL2 mRNA (PMID 27188386)
- [NOG protein co-treated with mercuric bromide co-treated with the compound co-treated with 4-(5-benzo(1,3)dioxol-5-yl-4-pyridin-2-yl-1H-imidazol-2-yl)benzamide] results in increased expression of MAL2 mRNA (PMID 27188386)
- [NOG protein co-treated with Phenylmercuric Acetate co-treated with the compound co-treated with 4-(5-benzo(1,3)dioxol-5-yl-4-pyridin-2-yl-1H-imidazol-2-yl)benzamide] results in increased expression of MAL2 mRNA (PMID 27188386)
- [NOG protein co-treated with trichostatin A co-treated with the compound co-treated with 4-(5-benzo(1,3)dioxol-5-yl-4-pyridin-2-yl-1H-imidazol-2-yl)benzamide] results in increased expression of MAL2 mRNA (PMID 27188386)
- [NOG protein co-treated with Valproic Acid co-treated with the compound co-treated with 4-(5-benzo(1,3)dioxol-5-yl-4-pyridin-2-yl-1H-imidazol-2-yl)benzamide] results in increased expression of MAL2 mRNA (PMID 27188386)
- [NOG protein co-treated with trichostatin A co-treated with the compound co-treated with 4-(5-benzo(1,3)dioxol-5-yl-4-pyridin-2-yl-1H-imidazol-2-yl)benzamide] results in decreased expression of MALAT1 mRNA (PMID 27188386)
- [NOG protein co-treated with Valproic Acid co-treated with the compound co-treated with 4-(5-benzo(1,3)dioxol-5-yl-4-pyridin-2-yl-1H-imidazol-2-yl)benzamide] results in decreased expression of MALAT1 mRNA (PMID 27188386)
- [NOG protein co-treated with Phenylmercuric Acetate co-treated with the compound co-treated with 4-(5-benzo(1,3)dioxol-5-yl-4-pyridin-2-yl-1H-imidazol-2-yl)benzamide] results in increased expression of MALT1 mRNA (PMID 27188386)
- [NOG protein co-treated with Valproic Acid co-treated with the compound co-treated with 4-(5-benzo(1,3)dioxol-5-yl-4-pyridin-2-yl-1H-imidazol-2-yl)benzamide] results in increased expression of MALT1 mRNA (PMID 27188386)
- [NOG protein co-treated with entinostat co-treated with the compound co-treated with 4-(5-benzo(1,3)dioxol-5-yl-4-pyridin-2-yl-1H-imidazol-2-yl)benzamide] results in decreased expression of MAMDC2 mRNA (PMID 27188386)
- [NOG protein co-treated with Phenylmercuric Acetate co-treated with the compound co-treated with 4-(5-benzo(1,3)dioxol-5-yl-4-pyridin-2-yl-1H-imidazol-2-yl)benzamide] results in increased expression of MAMDC2 mRNA (PMID 27188386)
- [NOG protein co-treated with trichostatin A co-treated with the compound co-treated with 4-(5-benzo(1,3)dioxol-5-yl-4-pyridin-2-yl-1H-imidazol-2-yl)benzamide] results in decreased expression of MAMDC2 mRNA (PMID 27188386)
- [NOG protein co-treated with Valproic Acid co-treated with the compound co-treated with 4-(5-benzo(1,3)dioxol-5-yl-4-pyridin-2-yl-1H-imidazol-2-yl)benzamide] results in decreased expression of MAMDC2 mRNA (PMID 27188386)
- [NOG protein co-treated with entinostat co-treated with the compound co-treated with 4-(5-benzo(1,3)dioxol-5-yl-4-pyridin-2-yl-1H-imidazol-2-yl)benzamide] results in decreased expression of MAML2 mRNA (PMID 27188386)
- [NOG protein co-treated with Phenylmercuric Acetate co-treated with the compound co-treated with 4-(5-benzo(1,3)dioxol-5-yl-4-pyridin-2-yl-1H-imidazol-2-yl)benzamide] results in increased expression of MAML2 mRNA (PMID 27188386)
- [NOG protein co-treated with trichostatin A co-treated with the compound co-treated with 4-(5-benzo(1,3)dioxol-5-yl-4-pyridin-2-yl-1H-imidazol-2-yl)benzamide] results in increased expression of MAML2 mRNA (PMID 27188386)
- [NOG protein co-treated with Vorinostat co-treated with the compound co-treated with 4-(5-benzo(1,3)dioxol-5-yl-4-pyridin-2-yl-1H-imidazol-2-yl)benzamide] results in increased expression of MAML2 mRNA (PMID 27188386)
- [NOG protein co-treated with mercuric bromide co-treated with the compound co-treated with 4-(5-benzo(1,3)dioxol-5-yl-4-pyridin-2-yl-1H-imidazol-2-yl)benzamide] results in increased expression of MAN1A1 mRNA (PMID 27188386)
- [NOG protein co-treated with Panobinostat co-treated with the compound co-treated with 4-(5-benzo(1,3)dioxol-5-yl-4-pyridin-2-yl-1H-imidazol-2-yl)benzamide] results in increased expression of MAN1A1 mRNA (PMID 27188386)
- [NOG protein co-treated with p-Chloromercuribenzoic Acid co-treated with the compound co-treated with 4-(5-benzo(1,3)dioxol-5-yl-4-pyridin-2-yl-1H-imidazol-2-yl)benzamide] results in increased expression of MAN1A1 mRNA (PMID 27188386)
- [NOG protein co-treated with Phenylmercuric Acetate co-treated with the compound co-treated with 4-(5-benzo(1,3)dioxol-5-yl-4-pyridin-2-yl-1H-imidazol-2-yl)benzamide] results in increased expression of MAN1A1 mRNA (PMID 27188386)
- [NOG protein co-treated with trichostatin A co-treated with the compound co-treated with 4-(5-benzo(1,3)dioxol-5-yl-4-pyridin-2-yl-1H-imidazol-2-yl)benzamide] results in increased expression of MAN1A1 mRNA (PMID 27188386)
- [NOG protein co-treated with Valproic Acid co-treated with the compound co-treated with 4-(5-benzo(1,3)dioxol-5-yl-4-pyridin-2-yl-1H-imidazol-2-yl)benzamide] results in increased expression of MAN1A1 mRNA (PMID 27188386)
- [NOG protein co-treated with Vorinostat co-treated with the compound co-treated with 4-(5-benzo(1,3)dioxol-5-yl-4-pyridin-2-yl-1H-imidazol-2-yl)benzamide] results in increased expression of MAN1A1 mRNA (PMID 27188386)
- [NOG protein co-treated with Phenylmercuric Acetate co-treated with the compound co-treated with 4-(5-benzo(1,3)dioxol-5-yl-4-pyridin-2-yl-1H-imidazol-2-yl)benzamide] results in increased expression of MAN1A2 mRNA (PMID 27188386)
- [NOG protein co-treated with Valproic Acid co-treated with the compound co-treated with 4-(5-benzo(1,3)dioxol-5-yl-4-pyridin-2-yl-1H-imidazol-2-yl)benzamide] results in increased expression of MAN1A2 mRNA (PMID 27188386)
- [NOG protein co-treated with mercuric bromide co-treated with the compound co-treated with 4-(5-benzo(1,3)dioxol-5-yl-4-pyridin-2-yl-1H-imidazol-2-yl)benzamide] results in decreased expression of MAN1C1 mRNA (PMID 27188386)
- [NOG protein co-treated with p-Chloromercuribenzoic Acid co-treated with the compound co-treated with 4-(5-benzo(1,3)dioxol-5-yl-4-pyridin-2-yl-1H-imidazol-2-yl)benzamide] results in decreased expression of MAN1C1 mRNA (PMID 27188386)
- [NOG protein co-treated with Phenylmercuric Acetate co-treated with the compound co-treated with 4-(5-benzo(1,3)dioxol-5-yl-4-pyridin-2-yl-1H-imidazol-2-yl)benzamide] results in decreased expression of MAN1C1 mRNA (PMID 27188386)
- [NOG protein co-treated with Valproic Acid co-treated with the compound co-treated with 4-(5-benzo(1,3)dioxol-5-yl-4-pyridin-2-yl-1H-imidazol-2-yl)benzamide] results in increased expression of MAN1C1 mRNA (PMID 27188386)
- [NOG protein co-treated with trichostatin A co-treated with the compound co-treated with 4-(5-benzo(1,3)dioxol-5-yl-4-pyridin-2-yl-1H-imidazol-2-yl)benzamide] results in decreased expression of MAN2A1 mRNA (PMID 27188386)
- [NOG protein co-treated with entinostat co-treated with the compound co-treated with 4-(5-benzo(1,3)dioxol-5-yl-4-pyridin-2-yl-1H-imidazol-2-yl)benzamide] results in decreased expression of MAN2A2 mRNA (PMID 27188386)
- [NOG protein co-treated with Valproic Acid co-treated with the compound co-treated with 4-(5-benzo(1,3)dioxol-5-yl-4-pyridin-2-yl-1H-imidazol-2-yl)benzamide] results in decreased expression of MAN2A2 mRNA (PMID 27188386)
- [NOG protein co-treated with Phenylmercuric Acetate co-treated with the compound co-treated with 4-(5-benzo(1,3)dioxol-5-yl-4-pyridin-2-yl-1H-imidazol-2-yl)benzamide] results in increased expression of MAN2B2 mRNA (PMID 27188386)
- [NOG protein co-treated with Panobinostat co-treated with the compound co-treated with 4-(5-benzo(1,3)dioxol-5-yl-4-pyridin-2-yl-1H-imidazol-2-yl)benzamide] results in increased expression of MANEAL mRNA (PMID 27188386)
- [NOG protein co-treated with Valproic Acid co-treated with the compound co-treated with 4-(5-benzo(1,3)dioxol-5-yl-4-pyridin-2-yl-1H-imidazol-2-yl)benzamide] results in increased expression of MANEAL mRNA (PMID 27188386)
- [NOG protein co-treated with entinostat co-treated with the compound co-treated with 4-(5-benzo(1,3)dioxol-5-yl-4-pyridin-2-yl-1H-imidazol-2-yl)benzamide] results in increased expression of MAOA mRNA (PMID 27188386)
- [NOG protein co-treated with Phenylmercuric Acetate co-treated with the compound co-treated with 4-(5-benzo(1,3)dioxol-5-yl-4-pyridin-2-yl-1H-imidazol-2-yl)benzamide] results in decreased expression of MAOA mRNA (PMID 27188386)
- [NOG protein co-treated with Thimerosal co-treated with the compound co-treated with 4-(5-benzo(1,3)dioxol-5-yl-4-pyridin-2-yl-1H-imidazol-2-yl)benzamide] results in increased expression of MAOA mRNA (PMID 27188386)
- [NOG protein co-treated with Valproic Acid co-treated with the compound co-treated with 4-(5-benzo(1,3)dioxol-5-yl-4-pyridin-2-yl-1H-imidazol-2-yl)benzamide] results in increased expression of MAOA mRNA (PMID 27188386)
- [NOG protein co-treated with Valproic Acid co-treated with the compound co-treated with 4-(5-benzo(1,3)dioxol-5-yl-4-pyridin-2-yl-1H-imidazol-2-yl)benzamide] results in decreased expression of MAOB mRNA (PMID 27188386)
- [NOG protein co-treated with Vorinostat co-treated with the compound co-treated with 4-(5-benzo(1,3)dioxol-5-yl-4-pyridin-2-yl-1H-imidazol-2-yl)benzamide] results in decreased expression of MAOB mRNA (PMID 27188386)
- [NOG protein co-treated with mercuric bromide co-treated with the compound co-treated with 4-(5-benzo(1,3)dioxol-5-yl-4-pyridin-2-yl-1H-imidazol-2-yl)benzamide] results in increased expression of MAP1A mRNA (PMID 27188386)
- [NOG protein co-treated with p-Chloromercuribenzoic Acid co-treated with the compound co-treated with 4-(5-benzo(1,3)dioxol-5-yl-4-pyridin-2-yl-1H-imidazol-2-yl)benzamide] results in increased expression of MAP1A mRNA (PMID 27188386)
- [NOG protein co-treated with Phenylmercuric Acetate co-treated with the compound co-treated with 4-(5-benzo(1,3)dioxol-5-yl-4-pyridin-2-yl-1H-imidazol-2-yl)benzamide] results in increased expression of MAP1A mRNA (PMID 27188386)
- [NOG protein co-treated with methylmercuric chloride co-treated with the compound co-treated with 4-(5-benzo(1,3)dioxol-5-yl-4-pyridin-2-yl-1H-imidazol-2-yl)benzamide] results in increased expression of MAP1B mRNA (PMID 27188386)
- [NOG protein co-treated with Phenylmercuric Acetate co-treated with the compound co-treated with 4-(5-benzo(1,3)dioxol-5-yl-4-pyridin-2-yl-1H-imidazol-2-yl)benzamide] results in increased expression of MAP1B mRNA (PMID 27188386)
- the compound inhibits the reaction [Capsaicin affects the localization of MAP1LC3A protein] (PMID 36044967)
- the compound inhibits the reaction [sulphoraphene results in increased expression of MAP1LC3A protein] (PMID 29247643)
- Alpha-Amanitin inhibits the reaction [the compound results in decreased lipidation of MAP1LC3B protein] (PMID 37329965)
- Chloroquine affects the reaction [the compound results in increased lipidation of MAP1LC3B protein] (PMID 31900833)
- the compound inhibits the reaction [Artesunate results in increased lipidation of MAP1LC3B protein] (PMID 33002460)
- the compound inhibits the reaction [Resveratrol affects the metabolism of MAP1LC3B protein] (PMID 23680031)
- the compound inhibits the reaction [Sertraline results in increased lipidation of MAP1LC3B protein] (PMID 33124469)
- the compound inhibits the reaction [sodium arsenite results in increased lipidation of MAP1LC3B protein] (PMID 38734222)
- PRKAA1 protein inhibits the reaction [the compound results in increased lipidation of MAP1LC3B protein] (PMID 31900833)
- [NOG protein co-treated with Panobinostat co-treated with the compound co-treated with 4-(5-benzo(1,3)dioxol-5-yl-4-pyridin-2-yl-1H-imidazol-2-yl)benzamide] results in increased expression of MAP1LC3C mRNA (PMID 27188386)
- [NOG protein co-treated with Phenylmercuric Acetate co-treated with the compound co-treated with 4-(5-benzo(1,3)dioxol-5-yl-4-pyridin-2-yl-1H-imidazol-2-yl)benzamide] results in increased expression of MAP1LC3C mRNA (PMID 27188386)
- [NOG protein co-treated with Thimerosal co-treated with the compound co-treated with 4-(5-benzo(1,3)dioxol-5-yl-4-pyridin-2-yl-1H-imidazol-2-yl)benzamide] results in decreased expression of MAP1LC3C mRNA (PMID 27188386)
- [NOG protein co-treated with Vorinostat co-treated with the compound co-treated with 4-(5-benzo(1,3)dioxol-5-yl-4-pyridin-2-yl-1H-imidazol-2-yl)benzamide] results in increased expression of MAP1LC3C mRNA (PMID 27188386)
- [NOG protein co-treated with Panobinostat co-treated with the compound co-treated with 4-(5-benzo(1,3)dioxol-5-yl-4-pyridin-2-yl-1H-imidazol-2-yl)benzamide] results in increased expression of MAP2 mRNA (PMID 27188386)
- [NOG protein co-treated with Phenylmercuric Acetate co-treated with the compound co-treated with 4-(5-benzo(1,3)dioxol-5-yl-4-pyridin-2-yl-1H-imidazol-2-yl)benzamide] results in increased expression of MAP2 mRNA (PMID 27188386)
- [NOG protein co-treated with Valproic Acid co-treated with the compound co-treated with 4-(5-benzo(1,3)dioxol-5-yl-4-pyridin-2-yl-1H-imidazol-2-yl)benzamide] results in decreased expression of MAP2K5 mRNA (PMID 27188386)
- [NOG protein co-treated with mercuric bromide co-treated with the compound co-treated with 4-(5-benzo(1,3)dioxol-5-yl-4-pyridin-2-yl-1H-imidazol-2-yl)benzamide] results in decreased expression of MAP2K6 mRNA (PMID 27188386)
- [NOG protein co-treated with Panobinostat co-treated with the compound co-treated with 4-(5-benzo(1,3)dioxol-5-yl-4-pyridin-2-yl-1H-imidazol-2-yl)benzamide] results in decreased expression of MAP2K6 mRNA (PMID 27188386)
- [NOG protein co-treated with p-Chloromercuribenzoic Acid co-treated with the compound co-treated with 4-(5-benzo(1,3)dioxol-5-yl-4-pyridin-2-yl-1H-imidazol-2-yl)benzamide] results in decreased expression of MAP2K6 mRNA (PMID 27188386)
- [NOG protein co-treated with Phenylmercuric Acetate co-treated with the compound co-treated with 4-(5-benzo(1,3)dioxol-5-yl-4-pyridin-2-yl-1H-imidazol-2-yl)benzamide] results in decreased expression of MAP2K6 mRNA (PMID 27188386)
- [NOG protein co-treated with trichostatin A co-treated with the compound co-treated with 4-(5-benzo(1,3)dioxol-5-yl-4-pyridin-2-yl-1H-imidazol-2-yl)benzamide] results in decreased expression of MAP2K6 mRNA (PMID 27188386)
- [NOG protein co-treated with Valproic Acid co-treated with the compound co-treated with 4-(5-benzo(1,3)dioxol-5-yl-4-pyridin-2-yl-1H-imidazol-2-yl)benzamide] results in decreased expression of MAP2K6 mRNA (PMID 27188386)
- [NOG protein co-treated with Valproic Acid co-treated with the compound co-treated with 4-(5-benzo(1,3)dioxol-5-yl-4-pyridin-2-yl-1H-imidazol-2-yl)benzamide] results in decreased expression of MAP3K12 mRNA (PMID 27188386)
- [NOG protein co-treated with mercuric bromide co-treated with the compound co-treated with 4-(5-benzo(1,3)dioxol-5-yl-4-pyridin-2-yl-1H-imidazol-2-yl)benzamide] results in increased expression of MAP3K14 mRNA (PMID 27188386)
- [NOG protein co-treated with p-Chloromercuribenzoic Acid co-treated with the compound co-treated with 4-(5-benzo(1,3)dioxol-5-yl-4-pyridin-2-yl-1H-imidazol-2-yl)benzamide] results in increased expression of MAP3K14 mRNA (PMID 27188386)
- [NOG protein co-treated with Phenylmercuric Acetate co-treated with the compound co-treated with 4-(5-benzo(1,3)dioxol-5-yl-4-pyridin-2-yl-1H-imidazol-2-yl)benzamide] results in increased expression of MAP3K14 mRNA (PMID 27188386)
- [NOG protein co-treated with entinostat co-treated with the compound co-treated with 4-(5-benzo(1,3)dioxol-5-yl-4-pyridin-2-yl-1H-imidazol-2-yl)benzamide] results in decreased expression of MAP3K2 mRNA (PMID 27188386)
- [NOG protein co-treated with Phenylmercuric Acetate co-treated with the compound co-treated with 4-(5-benzo(1,3)dioxol-5-yl-4-pyridin-2-yl-1H-imidazol-2-yl)benzamide] results in decreased expression of MAP3K2 mRNA (PMID 27188386)
- [NOG protein co-treated with Valproic Acid co-treated with the compound co-treated with 4-(5-benzo(1,3)dioxol-5-yl-4-pyridin-2-yl-1H-imidazol-2-yl)benzamide] results in decreased expression of MAP3K2 mRNA (PMID 27188386)
- [NOG protein co-treated with entinostat co-treated with the compound co-treated with 4-(5-benzo(1,3)dioxol-5-yl-4-pyridin-2-yl-1H-imidazol-2-yl)benzamide] results in decreased expression of MAP3K20 mRNA (PMID 27188386)
- [NOG protein co-treated with Phenylmercuric Acetate co-treated with the compound co-treated with 4-(5-benzo(1,3)dioxol-5-yl-4-pyridin-2-yl-1H-imidazol-2-yl)benzamide] results in increased expression of MAP3K20 mRNA (PMID 27188386)
- [NOG protein co-treated with trichostatin A co-treated with the compound co-treated with 4-(5-benzo(1,3)dioxol-5-yl-4-pyridin-2-yl-1H-imidazol-2-yl)benzamide] results in increased expression of MAP3K20 mRNA (PMID 27188386)
- [NOG protein co-treated with Valproic Acid co-treated with the compound co-treated with 4-(5-benzo(1,3)dioxol-5-yl-4-pyridin-2-yl-1H-imidazol-2-yl)benzamide] results in increased expression of MAP3K20 mRNA (PMID 27188386)
- [NOG protein co-treated with entinostat co-treated with the compound co-treated with 4-(5-benzo(1,3)dioxol-5-yl-4-pyridin-2-yl-1H-imidazol-2-yl)benzamide] results in increased expression of MAP3K21 mRNA (PMID 27188386)
- [NOG protein co-treated with Valproic Acid co-treated with the compound co-treated with 4-(5-benzo(1,3)dioxol-5-yl-4-pyridin-2-yl-1H-imidazol-2-yl)benzamide] results in increased expression of MAP3K21 mRNA (PMID 27188386)
- [NOG protein co-treated with trichostatin A co-treated with the compound co-treated with 4-(5-benzo(1,3)dioxol-5-yl-4-pyridin-2-yl-1H-imidazol-2-yl)benzamide] results in increased expression of MAP3K4 mRNA (PMID 27188386)
- [NOG protein co-treated with Valproic Acid co-treated with the compound co-treated with 4-(5-benzo(1,3)dioxol-5-yl-4-pyridin-2-yl-1H-imidazol-2-yl)benzamide] results in increased expression of MAP3K4 mRNA (PMID 27188386)
- [NOG protein co-treated with entinostat co-treated with the compound co-treated with 4-(5-benzo(1,3)dioxol-5-yl-4-pyridin-2-yl-1H-imidazol-2-yl)benzamide] results in increased expression of MAP3K5 mRNA (PMID 27188386)
- [NOG protein co-treated with mercuric bromide co-treated with the compound co-treated with 4-(5-benzo(1,3)dioxol-5-yl-4-pyridin-2-yl-1H-imidazol-2-yl)benzamide] results in increased expression of MAP3K5 mRNA (PMID 27188386)
- [NOG protein co-treated with Phenylmercuric Acetate co-treated with the compound co-treated with 4-(5-benzo(1,3)dioxol-5-yl-4-pyridin-2-yl-1H-imidazol-2-yl)benzamide] results in increased expression of MAP3K5 mRNA (PMID 27188386)
- [NOG protein co-treated with Valproic Acid co-treated with the compound co-treated with 4-(5-benzo(1,3)dioxol-5-yl-4-pyridin-2-yl-1H-imidazol-2-yl)benzamide] results in increased expression of MAP3K5 mRNA (PMID 27188386)
- [NOG protein co-treated with Phenylmercuric Acetate co-treated with the compound co-treated with 4-(5-benzo(1,3)dioxol-5-yl-4-pyridin-2-yl-1H-imidazol-2-yl)benzamide] results in decreased expression of MAP3K7 mRNA (PMID 27188386)
- [NOG protein co-treated with Phenylmercuric Acetate co-treated with the compound co-treated with 4-(5-benzo(1,3)dioxol-5-yl-4-pyridin-2-yl-1H-imidazol-2-yl)benzamide] results in increased expression of MAP3K8 mRNA (PMID 27188386)
- [NOG protein co-treated with Valproic Acid co-treated with the compound co-treated with 4-(5-benzo(1,3)dioxol-5-yl-4-pyridin-2-yl-1H-imidazol-2-yl)benzamide] results in increased expression of MAP3K8 mRNA (PMID 27188386)
- [NOG protein co-treated with trichostatin A co-treated with the compound co-treated with 4-(5-benzo(1,3)dioxol-5-yl-4-pyridin-2-yl-1H-imidazol-2-yl)benzamide] results in decreased expression of MAP3K9 mRNA (PMID 27188386)
- [NOG protein co-treated with mercuric bromide co-treated with the compound co-treated with 4-(5-benzo(1,3)dioxol-5-yl-4-pyridin-2-yl-1H-imidazol-2-yl)benzamide] results in increased expression of MAP4 mRNA (PMID 27188386)
- [NOG protein co-treated with Phenylmercuric Acetate co-treated with the compound co-treated with 4-(5-benzo(1,3)dioxol-5-yl-4-pyridin-2-yl-1H-imidazol-2-yl)benzamide] results in increased expression of MAP4 mRNA (PMID 27188386)
- [NOG protein co-treated with Valproic Acid co-treated with the compound co-treated with 4-(5-benzo(1,3)dioxol-5-yl-4-pyridin-2-yl-1H-imidazol-2-yl)benzamide] results in decreased expression of MAP4 mRNA (PMID 27188386)
- [NOG protein co-treated with Phenylmercuric Acetate co-treated with the compound co-treated with 4-(5-benzo(1,3)dioxol-5-yl-4-pyridin-2-yl-1H-imidazol-2-yl)benzamide] results in decreased expression of MAP4K1 mRNA (PMID 27188386)
- [NOG protein co-treated with trichostatin A co-treated with the compound co-treated with 4-(5-benzo(1,3)dioxol-5-yl-4-pyridin-2-yl-1H-imidazol-2-yl)benzamide] results in increased expression of MAP4K4 mRNA (PMID 27188386)
- [NOG protein co-treated with trichostatin A co-treated with the compound co-treated with 4-(5-benzo(1,3)dioxol-5-yl-4-pyridin-2-yl-1H-imidazol-2-yl)benzamide] results in decreased expression of MAP4K5 mRNA (PMID 27188386)
- [NOG protein co-treated with belinostat co-treated with the compound co-treated with 4-(5-benzo(1,3)dioxol-5-yl-4-pyridin-2-yl-1H-imidazol-2-yl)benzamide] results in decreased expression of MAP6 mRNA (PMID 27188386)
- [NOG protein co-treated with mercuric bromide co-treated with the compound co-treated with 4-(5-benzo(1,3)dioxol-5-yl-4-pyridin-2-yl-1H-imidazol-2-yl)benzamide] results in decreased expression of MAP6 mRNA (PMID 27188386)
- [NOG protein co-treated with Panobinostat co-treated with the compound co-treated with 4-(5-benzo(1,3)dioxol-5-yl-4-pyridin-2-yl-1H-imidazol-2-yl)benzamide] results in decreased expression of MAP6 mRNA (PMID 27188386)
- [NOG protein co-treated with p-Chloromercuribenzoic Acid co-treated with the compound co-treated with 4-(5-benzo(1,3)dioxol-5-yl-4-pyridin-2-yl-1H-imidazol-2-yl)benzamide] results in decreased expression of MAP6 mRNA (PMID 27188386)
- [NOG protein co-treated with Phenylmercuric Acetate co-treated with the compound co-treated with 4-(5-benzo(1,3)dioxol-5-yl-4-pyridin-2-yl-1H-imidazol-2-yl)benzamide] results in decreased expression of MAP6 mRNA (PMID 27188386)

Compound: dorsomorphin (MeSH C516138)
